Organism: Homo sapiens
Source: CPAD, pathway category

Members (42):
- ADAMTS9, ANXA2, BSG, BZW2, C2orf68, CAPN2, CAV1, CD274, CEP55, CISD2, CXCR6, EFEMP2, EPCAM, EZR, GRN, HSP90AA1, HTATIP2, IL13RA2, IL37, LIF, LZTS1, MCM7, MMP2, MST1, MYCN, NANOGP8, NHERF1, NRSN2, POSTN, PRSS8, PTPN12, RALBP1, RAP1B, RASD1, S100A4, SAV1, SOX2, SPP1, ST3GAL6, TGFB1, TM4SF1, TP53

Category: PI3K-Akt signaling pathway; mTOR signaling pathway